Glycerol degradation via glycerol kinase pathway in Clavibacter michiganensis subsp. michiganensis (strain NCPPB 382)

Class: Polyol metabolism

Sub-pathway: sn-glycerol 3-phosphate from glycerol
Step 1 of 1: Glycerol kinase, gene glpK (CMM_1831), UniProt A5CS23, EC 2.7.1.30
  glycerol + ATP = sn-glycerol 3-phosphate + ADP + H(+) [RHEA:21644]
  Regulation: Inhibited by fructose 1,6-bisphosphate (FBP).
  Function: Key enzyme in the regulation of glycerol uptake and metabolism. Catalyzes the phosphorylation of glycerol to yield sn-glycerol 3-phosphate.
  Evidence for the pathway: by sequence model
